Pathway figure: Different gene expression profiles in metabolic pathways of E
Paper: Genome-scale analysis of syngas fermenting acetogenic bacteria reveals the translational regulation for its autotrophic growth. Yoseb Song, et al. BMC Genomics. 2018;19:837. PMC6260860, F3
Automatic matches of the figure's words to Homo sapiens gene names (unchecked): PTS, GAPDH, TKT, RPE, MTHFR, PC, CS, ACE, ATR

Caption: Different gene expression profiles in metabolic pathways of E. limosum ATCC 8486. (a) Embden-Meyerhof-Parnas glycolytic pathway (blue circle), incomplete tricarboxylic acid cycle (brown circle), Wood-Ljungdahl pathway (green circle), and pentose phosphate pathway (purple circle) are shown. (b) Ethanol producing pathway (red circle), hydrogenase complex (grey circle), Rnf complex (dark circle), ETF complex (blue circle), and ATP synthase complex (orange circle) are shown. Metabolites are shown as circles and reactions are shown as arrows. All gene numbers and enzyme reactions are provided next to the arrows. Transcriptional dynamics of E. limosum ATCC 8486 are described in the heatmap with three columns; the left and middle boxes indicate normalized RNA reads from heterotrophic and autotrophic conditions, respectively. The right box indicates RNA fold change, as autotrophic expression over heterotrophic expression. In addition, gene numbers responsible for the expression are located under the bottom box of the heatmap. A full list and expression data can be found in Additional file : Table S1
